Reaction: PMF (MNXM01) [side 1] + L-alanine (MNXM1105732) [side 1] = PMF (MNXM01) [side 2] + L-alanine (MNXM1105732) [side 2]
Mass and charge balanced. Transport between compartments.
Compounds:
- PMF (MNXM01; mnx:PMF), H, charge 1, SMILES [H+]
- L-alanine (MNXM1105732; chebi:57972), C3H7NO2, charge 0, SMILES C[C@H]([NH3+])C(=O)[O-]

The same reaction in each source database:
- BiGG: L-Alanine [cytosol] + H+ [cytosol] = L-Alanine [periplasm] + H+ [periplasm]
- BiGG: L-Alanine [cytosol] + H+ [cytosol] = L-Alanine [extracellular] + H+ [extracellular]
- BiGG: L-Alanine [cytosol] + H+ [cytosol] = L-Alanine [lysosome] + H+ [lysosome]
- BiGG: L-Alanine [mitochondrion] + H+ [mitochondrion] = L-Alanine [cytosol] + H+ [cytosol]
- BiGG: H+ [peroxisome] + L-Alanine [peroxisome] = L-Alanine [cytosol] + H+ [cytosol]
- MetaCyc: 2 L-alanine [outside] + 2 H+ [outside] <=> 2 L-alanine [inside] + 2 H+ [inside]
- MetaCyc: H+ [outside] + L-alanine [outside] <=> H+ [inside] + L-alanine [inside]
- Rhea: L-alanine(in) + H(+)(in) = L-alanine(out) + H(+)(out)
- ModelSEED: L-Alanine [outside] + H+ [outside] = L-Alanine [inside] + H+ [inside]
- ModelSEED: L-Alanine [inside] + H+ [inside] = L-Alanine [outside] + H+ [outside]
- ModelSEED: 2 L-Alanine [outside] + 2 H+ [outside] = 2 L-Alanine [inside] + 2 H+ [inside]
- VMH: h [extracellular] + L-alanine [extracellular] => h [cytosol] + L-alanine [cytosol]
- VMH: h [periplasm] + L-alanine [periplasm] => h [cytosol] + L-alanine [cytosol]
- VMH: h [lysosome] + L-alanine [lysosome] => h [cytosol] + L-alanine [cytosol]

Names: L-alanine transport in via proton symport (periplasm); L alanine reversible transport via proton symport; L-alanine reversible transport via proton symport (lysosome); Amino acid transporter (ala-L), mitochondrial; Amino acid transporter (ala-L), glyoxysomal; Cotransport of L-alanine and H+; L-alanine:proton symport; TRANS-RXNBWI-115637.ce.maizeexp.L-ALPHA-ALANINE_L-ALPHA-ALANINE; Amino acid transporter (ala-L); General amino acid permease AGP1; L-alanine reversible transport via proton symport; L-alanine transport in via proton symport; L-alaninetransportinviaprotonsymport; RXN0-5202.cp; alanine:proton symport; R_ALAtx; R_ALAtm

Source identifiers: BiGG ALAt2pp, BiGG ALAt2r, BiGG ALAt2rL, BiGG ALAtm, BiGG ALAtx, MetaCyc RXN-14648, MetaCyc RXN0-5202, Rhea 29443, ModelSEED rxn05496, ModelSEED rxn08101, ModelSEED rxn34465, ModelSEED rxn34486, ModelSEED rxn47859, VMH ALAt2, VMH ALAt2pp, VMH ALAt2r, VMH ALAt2rL, VMH ALAt2rpp
MetaNetX MNXR151244
